Text mining of the figure suggests these Homo sapiens genes: IRF6, IFNA1, IFNAR1, IFNAR2, MTCO2P12, TLR4, TRAM1, TICAM2, TMED7-TICAM2, TRIM69, TICAM1, ACTA1, ACTA2, ACTB, ACTC1, ACTG1, ACTG2, NLRP3, IFNB1

Caption: A. Activation of the non-canonical inflammasome after phagosomal lysis and leaking of bacterial components. Direct delivery of LPS into the cytosol either experimentally with cholera toxin B or via transfection, or physiologically upon infection with Gram-negative bacteria, enables its detection by an unidentified cytosolic LPS-sensor. This sensor detects specifically hexa- or penta-acylated LPS, and then activates the non-canonical inflammasome pathway and caspase-11 within a few hours following infection. Active caspase-11 then promotes pyroptosis, and could also participate in the activation of the NLRP3 inflammasome or regulate phagosome-lysosome fusion []. Note that a priming step is required to induce caspase-11 transcription.B. Activation of caspase-11 and its role in activation of the NLRP3 inflammasome. Upon phagocytosis of viable E. coli, microbial mRNA induces the assembly and activation of the NLRP3 inflammasome, while TRIF-dependent TLR4 signaling activates the transcription of IFN-β genes. Secreted IFN-β binds to the type I IFN receptor (IFNAR), which induces the transcription of caspase-11 gene. Pro-caspase-11 is then cleaved into active caspase-11 and synergizes with bacterial mRNA in NLRP3 inflammasome. Note that TRIF and IFNAR signaling are involved in late stage (12–16 hours post infection) caspase-11 activation via as yet unidentified steps.
Paper: Insights into phagocytosis-coupled activation of Pattern Recognition Receptors and Inflammasomes. Julien Moretti, et al. Curr Opin Immunol. ;0:100-110. PMC3932007, F4
Pathway figure: Insights into phagocytosis-coupled activation of Pattern Recognition Receptors and Inflammasomes
